A drug

## Properties
* Formula: C23H31NO7S
* Exact mass: 465.1821
* Mol weight: 465.56

## Efficacy
* Oxytocic, Prostaglandin E2 receptor agonist

## Targets
* PTGER2

## Pathways of the targets
* Neuroactive ligand-receptor interaction (hsa04080)

## Interactions
* DDI search

## Class
* Hormonal agent
* DG01961  Prostaglandin derivative
* DG01959  Prostaglandin E2 derivative

This drug is Sulprostone (USAN/INN).
KEGG drug D02725

## Classification
* Anatomical Therapeutic Chemical (ATC) classification > G GENITO URINARY SYSTEM AND SEX HORMONES > G02 OTHER GYNECOLOGICALS > G02A UTEROTONICS > G02AD Prostaglandins > G02AD05 Sulprostone
* Drug groups > Hormonal agent > DG01961  Prostaglandin derivative > DG01959  Prostaglandin E2 derivative
* Target-based classification of drugs > G Protein-coupled receptors > Rhodopsin family > Prostaglandin > PTGER2

## Comment
* Prostaglandin derivative
* ATC code: G02AD05

## Cross-references
* CAS: 60325-46-4
* PubChem: 17396892
* LigandBox: D02725
* NIKKAJI: J18.517E
